Organism: Homo sapiens
Source: DisGeNet, disease

Members (7):
1. BTRC, DLX5, DLX6, EPS15L1, SEM1, TP63, WNT10B

Category: Ectrodactyly